Platelet-neutrophil interactions, Increased
Key event 1857, AOP-Wiki

Level of organisation: Cellular
Upstream events: Platelet activation, Increased; Neutrophil activation, Increased
Downstream events: Thromboinflammation, Increased
Taxa (evidence): humans (high)

Part of:
- Dysregulated prolonged Toll Like Receptor 9 (TLR9) activation leading to Multi Organ Failure involving Acute Respiratory Distress Syndrome (ARDS) (AOP 377, as key event)
- Endothelial cell dysfunction leading to thromboinflammation (AOP 412, as key event)

How it works:
Neutrophils represent 50–70% of all circulating leukocytes in humans and are the foot soldiers of the immune response, being the first immune cell on the scene of an infection or inflammation. They exert their functional roles via a combination of processes, including the generation of reactive oxygen species (ROS), degranulation, phagocytosis, and release of neutrophil extracellular traps (NETs). On the other hand, approximately 750 billion platelets circulate in humans and these cells are traditionally known for their role in haemostasis and thrombosis and are first responders at sites of vascular damage. More recently investigations have shown that platelets play important roles in inflammatory and immune processes (Gu et al., 2019), including resolution (Senchenkova et al., 2019). Platelets have a range of different receptors including Toll-like receptors (TLRs), C-type lectin receptors, and nucleotide-binding and oligomerization domain–like receptors, which are known to recognise infection (Semple et al., 2011) and are effectors of injury in a variety of pulmonary disorders and syndromes, and facilitate tissue repair (Xu et al., 2016).
These two cell types modulate each other’s functions, and neutrophil-platelet interaction and platelet-platelet interactions are increased during inflammation (Lisman, 2018). Circulating platelet–neutrophil complexes have been observed in many different inflammatory conditions including bacterial infections (Gawaz et al. 1995) and pulmonary syndromes involving inflammation (Caudrillier et al. 2012). The physical interaction between neutrophils and platelets is mediated by multiple molecular mechanisms including platelet P-selectin binding to neutrophil P-selectin glycoprotein ligand-1 (PSGL-1) (Moore et al. 1995) and platelet glycoprotein Ibα binding to neutrophil MAC-1 (Simon et al. 2000).
A first important example of functional interaction between the two cell types is the ability of platelets to facilitate neutrophil adhesion to activated endothelial cells (i.e. at the site of inflammation or injury) and to promote their transmigration across the endothelium. Many studies have demonstrated that neutrophils patrol the vasculature for activated platelets to initiate inflammatory responses (Sreeramkumar et al. 2014), hence activated platelets are crucial in neutrophil-mediated inflammatory responses (Senchenkova et al., 2019). The depletion of platelets decreases neutrophil recruitment to the site of inflammation, and the depletion of neutrophils decreases platelet recruitment (Sreeramkumar et al. 2014). During activation, both neutrophils and platelets are capable of releasing microparticles, (MPs, also termed ectosomes) which carry markers of the parent cells outer membrane e.g. neutrophil MPs carry different cell adhesion molecules and proteases such as proteinase 3 or elastase (Ramirez et al., 2019).
Beyond recruitment and localization processes, activated platelets are able to modulate (i.e. both enhancing and inhibiting) neutrophil responses, including phagocytosis, production of ROS, and production of NETs. These effects can be mediated by direct cell-cell contact or by the release of soluble mediators such as CCL5 and platelet factor 4 (von Hundelshausen et al. 2005). On the other hand, neutrophils can also release soluble mediators (e.g. cathepsin G, elastase) that enhance or inhibit platelet responses (Mihara et al. 2013; Bonnefoy and Legrand 2000).
Platelets can stimulate the synthesis of various leukotrienes by neutrophils via transcellular transfer of the arachidonic acid metabolite 12-HETE, which is further processed by neutrophils into bioactive leukotrienes (Rossaint et al., 2018). Platelets also store preformed and immunomodulatory molecules that can affect neutrophils (e.g. affecting chemotaxis) and the immune response, including interleukin-1 and platelet-derived growth factor (Semple et al., 2011).
Over the past several years, the interactions between immune cells such as neutrophils and platelets have been given different names, including: thromboinflammatoin, immunothrombosis and immunohemostasis (Guo et al., 2019). These names have been introduced to try to capture the responses and mechanisms of both cell types (independently and collectively) in thrombosis and inflammation.

How it is measured or detected:
Neutrophil-platelet complexes (sometimes called platelet-leukocyte aggregation, PLA) can be measured using the following techniques (see Finsterbusch et al. (2018) for a comprehensive review):
In vitro
- Microfluidic assays can allow to visualize neutrophil-platelet interactions in real time in vitro. This approach involves the use of isolated cells or whole blood that are perfused through a chamber coated with immobilized proteins or cells. Specific cells are visualized thanks to the use of specific antibodies. This technique allows a fine tuning of experimental conditions and the use of human cells.
In vivo
- Flow cytometry is the method of choice to measure circulating neutrophil-platelet complexes in both humans and animals. This technique is based on fluorescence-labelling of platelets and leukocytes in whole blood. Characteristic side scatter properties of leukocyte subtypes already permit basic discrimination of platelets binding to neutrophils, monocytes and lymphocytes. However, leukocyte subtype-specific antibodies generate more accurate data. The endpoint is quantified as the percentage of total leukocytes (i.e. neutrophils) that also stain for a platelet-specific marker. A limitation of standard flow cytometry is that potential platelet-derived macrovesicles fused to leukocytes could influence results.
- Flow cytometry coupled with fluorescence microscopy (imaging flow cytometry). This approach enables direct assessment of both number of bound platelets as well as involved interaction molecules and coincidental events.
- Histochemical and immunofluorescent imaging of frozen or paraffin-embedded tissue sections. This approach can provide valuable information about the location of platelet recruitment and neutrophil-platelet complexes within tissue microenvironments of most organs. These techniques can be coupled with confocal or electron microscopy to provide higher resolution visualization of platelet-neutrophil interactions. A major limitation of this approach is that it only provides a static assessment of the endpoint.
- Live cell imaging coupled with intravital microscopy (IVM) allows to track labeled cells in live animals over longer time periods in organs including liver, lung, and brain. This approach can be used to analyze the dynamic interactions between platelets and neutrophils (e.g., duration of interactions and behavioural changes in neutrophils and/or platelets upon contact).
- Intravenous administration of fluorochrome-conjugated monoclonal antibodies targeting specific protein markers on platelets.

References:
Bonnefoy, A., Legrand, C., 2000. Proteolysis of Subendothelial Adhesive Glycoproteins (Fibronectin, Thrombospondin, and von Willebrand Factor) by Plasmin, Leukocyte Cathepsin G, and Elastase. Thrombosis Research 98, 323-332.
Caudrillier, A., Kessenbrock, K., Gilliss, B.M., Nguyen, J.X., Marques, M.B., Monestier, M., Toy, P., Werb, Z., Looney, M.R., 2012. Platelets induce neutrophil extracellular traps in transfusion-related acute lung injury. J Clin Invest 122, 2661-2671.
Finsterbusch, M., Schrottmaier, W.C., Kral-Pointner, J.B., Salzmann, M., Assinger, A., 2018. Measuring and interpreting platelet-leukocyte aggregates. Platelets 29, 677-685.
Gawaz, M., Fateh‐Moghadam, S., Pilz, G., Gurland, H.-., Werdan, K., 1995. Platelet activation and interaction with leucocytes in patients with sepsis or multiple organ failure. European Journal of Clinical Investigation 25, 843-851.
Guo, L., Rondina, M.T., 2019. The Era of Thromboinflammation: Platelets Are Dynamic Sensors and Effector Cells During Infectious Diseases. Front Immunol 10.
Lisman, T., 2018. Platelet–neutrophil interactions as drivers of inflammatory and thrombotic disease. Cell Tissue Res 371, 567-576.
Mihara, K., Ramachandran, R., Renaux, B., Saifeddine, M., Hollenberg, M.D., 2013. Neutrophil Elastase and Proteinase-3 Trigger G Protein-biased Signaling through Proteinase-activated Receptor-1 (PAR1). J Biol Chem 288, 32979-32990.
Moore, K.L., Patel, K.D., Bruehl, R.E., Li, F., Johnson, D.A., Lichenstein, H.S., Cummings, R.D., Bainton, D.F., McEver, R.P., 1995. P-selectin glycoprotein ligand-1 mediates rolling of human neutrophils on P-selectin. Journal of Cell Biology 128, 661-671.
Ramirez, G.A., Manfredi, A.A., Maugeri, N., 2019. Misunderstandings Between Platelets and Neutrophils Build in Chronic Inflammation. Front Immunol 10.
Rossaint, J., Margraf, A., Zarbock, A., 2018. Role of Platelets in Leukocyte Recruitment and Resolution of Inflammation. Front Immunol 9.
Semple, J.W., Italiano, J.E., Freedman, J., 2011. Platelets and the immune continuum. Nature Reviews Immunology 11, 264-274.
Senchenkova, E.Y., Ansari, J., Becker, F., Vital, S.A., Al-Yafeai, Z., Sparkenbaugh, E.M., Pawlinski, R., Stokes, K.Y., Carroll, J.L., Dragoi, A., Qin, C.X., Ritchie, R.H., Sun, H., Cuellar-Saenz, H.H., Rubinstein, M.R., Han, Y.W., Orr, A.W., Perretti, M., Granger, D.N., Gavins, F.N.E., 2019. Novel Role for the AnxA1-Fpr2/ALX Signaling Axis as a Key Regulator of Platelet Function to Promote Resolution of Inflammation. Circulation 140, 319-335.
Simon, D.I., Chen, Z., Xu, H., Li, C.Q., Dong, J., McIntire, L.V., Ballantyne, C.M., Zhang, L., Furman, M.I., Berndt, M.C., López, J.A., 2000. Platelet Glycoprotein Ibα Is a Counterreceptor for the Leukocyte Integrin Mac-1 (Cd11b/Cd18). J Exp Med 192, 193-204.
Sreeramkumar, V., Adrover, J.M., Ballesteros, I., Cuartero, M.I., Rossaint, J., Bilbao, I., Nácher, M., Pitaval, C., Radovanovic, I., Fukui, Y., McEver, R.P., Filippi, M., Lizasoain, I., Ruiz-Cabello, J., Zarbock, A., Moro, M.A., Hidalgo, A., 2014. Neutrophils scan for activated platelets to initiate inflammation. Science 346, 1234-1238.
von Hundelshausen, P., Koenen, R.R., Sack, M., Mause, S.F., Adriaens, W., Proudfoot, A.E.I., Hackeng, T.M., Weber, C., 2005. Heterophilic interactions of platelet factor 4 and RANTES promote monocyte arrest on endothelium. Blood 105, 924-930.
Xu, X.R., Zhang, D., Oswald, B.E., Carrim, N., Wang, X., Hou, Y., Zhang, Q., Lavalle, C., McKeown, T., Marshall, A.H., Ni, H., 2016. Platelets are versatile cells: New discoveries in hemostasis, thrombosis, immune responses, tumor metastasis and beyond. Critical Reviews in Clinical Laboratory Sciences 53, 409-430.